cilia- and flagella-associated protein 184
KEGG ortholog K28374
Symbol: CFAP184

## Functional classification
KEGG Orthology (KO) > Brite Hierarchies > Protein families: signaling and cellular processes > Cilium and associated proteins
Cilium and associated proteins > Motile cilia and associated proteins > Other motile cilia associated proteins

## Genes in model organisms
Homo sapiens (human): CFAP184
Mus musculus (house mouse): Cfap184
Drosophila melanogaster (fruit fly): CG31784, CG4714
Rattus norvegicus (rat): Cfap184
Danio rerio (zebrafish): cfap184

## References
Firat-Karalar EN et al. Proteomic analysis of mammalian sperm cells identifies new components of the centrosome. J Cell Sci 127:4128-33 (2014) doi:10.1242/jcs.157008
